GlvR regulon
Staphylococcus saprophyticus subsp. saprophyticus ATCC 15305, RegPrecise 3

Biological process: Maltose utilization
Effector: Maltose-6-phosphate
Regulator family: RpiR
Regulator locus tag: SSP0582
Regulog: GlvR - Staphylococcaceae
Regulator type: Transcription factor
Regulation mode: activator
Size: 1 genes in 1 operons
Method: comparative genomics reconstruction; positions are relative to the first gene's start codon

Regulated operons:
- glvC. Site: TGAAAATATTTTCAACTTTTGAAAA at -193 (score 7.4). Genes: glvC (SSP0583): maltose-specific PTS system, IIBC component.
